Tfcp2l1 (MGI:MGI:2444691)
GO-CAM causal activity model. Organism: Mus musculus.

Annotated activities:
- Tfcp2l1 acts causally upstream of or within determination of adult lifespan [mutant phenotype: PMID 17079272]
- Tfcp2l1 acts causally upstream of or within epithelial cell maturation (occurs in metanephros; results in maturation of duct epithelial cell) [mutant phenotype: PMID 17079272]
- Tfcp2l1 acts causally upstream of or within cell morphogenesis (occurs in salivary gland) [mutant phenotype: PMID 17079272]
- Tfcp2l1 acts causally upstream of or within positive regulation of growth [mutant phenotype: PMID 17079272]
- Tfcp2l1 acts causally upstream of or within epithelial cell maturation (occurs in salivary gland; results in maturation of duct epithelial cell) [mutant phenotype: PMID 17079272]
- Tfcp2l1 acts causally upstream of or within salivary gland development (results in development of salivary gland) [mutant phenotype: PMID 17079272]
- Tfcp2l1 acts causally upstream of or within negative regulation of transcription by RNA polymerase II [direct assay: PMID 11073954]
- Tfcp2l1 acts causally upstream of or within cytoplasm organization (occurs in duct epithelial cell; occurs in salivary gland) [mutant phenotype: PMID 17079272]
Other statements:
- Tfcp2l1 (located in cytoplasm (part of duct epithelial cell; part of submandibular gland)) [direct assay: PMID 17079272]
- Tfcp2l1 (located in membrane (part of duct epithelial cell; part of submandibular gland)) [direct assay: PMID 17079272]
- Tfcp2l1 (located in nucleus (part of duct epithelial cell; part of submandibular gland)) [direct assay: PMID 17079272]
- Tfcp2l1 (part of transcription regulator complex) [sequence alignment: PMID 11073954]